Increased, water retention in foot
Key event 1139, AOP-Wiki

Level of organisation: Organ
Upstream events: Increased, valve movement
Downstream events: Increased, valve movement; Increased, foot detachment

Part of:
- 5-hydroxytryptamine transporter (5-HTT; SERT) inhibition leading to population decline (AOP 97, as key event)